SUCLG1 (HGNC:11449)
GO-CAM causal activity model. Organism: Homo sapiens.

Activities:
1. succinate-CoA ligase activity, enabled by SUCLG1 [mutant phenotype: PMID 27484306]

Gene products: SUCLG1